Target: ABCG2
Organism: Homo sapiens
Identifier: Q9UNQ0
Protein name: Broad substrate specificity ATP-binding cassette transporter ABCG2

Regulation collected from pathway and interaction resources:
PIM1 (Serine/threonine-protein kinase pim-1) activates ABCG2 [IntAct, Lit-BM-17, PhosphoSite, REACH, RLIMS-P, SIGNOR, Sparser, iPTMnet; PMID 18056989, 21118091, 22098950, 22248732, 23261525, 25810011, 27596051]
ARNT+HIF1A complex acts on ABCG2 [SPIKE; PMID 15044468]
Signalling regulators without a cited paper, each activates ABCG2: AHR, ARNT, EPAS1, HIF1A, TNF [Wang]
ESR1 (Estrogen receptor) induces transcription of ABCG2 [ExTRI, NTNU.Curated, PAZAR, TRRUST, DoRothEA confidence A; PMID 10342828, 14973083, 15695404, 17878748, 19967559, 20705611, 22098950, 23592396, 24103091]
AHR (Aryl hydrocarbon receptor) induces transcription of ABCG2 [ExTRI, GEREDB, NTNU.Curated, TRRUST, DoRothEA confidence D; PMID 15917307, 20460431, 20804740, 21357443, 21678497]
NFE2L2 (Nuclear factor erythroid 2-related factor 2) induces transcription of ABCG2 [ExTRI, GEREDB, NTNU.Curated; PMID 18038766, 18771089, 20682644, 23650051]
NFKB1 complex induces transcription of ABCG2 [ExTRI, TRRUST; PMID 10342828, 20600004, 20705611, 23838170]
NFKB1+NFKB2 complex induces transcription of ABCG2 [ExTRI, TRRUST; PMID 10342828, 20600004, 20705611, 23838170]
NFKB1+REL complex induces transcription of ABCG2 [ExTRI, TRRUST; PMID 10342828, 20600004, 20705611, 23838170]
NFKB1+RELA complex induces transcription of ABCG2 [ExTRI, TRRUST; PMID 10342828, 20600004, 20705611, 23838170]
NFKB1+RELB complex induces transcription of ABCG2 [ExTRI, TRRUST; PMID 10342828, 20600004, 20705611, 23838170]
NFKB2 complex induces transcription of ABCG2 [ExTRI, TRRUST; PMID 10342828, 20600004, 20705611, 23838170]
NFKB2+REL complex induces transcription of ABCG2 [ExTRI, TRRUST; PMID 10342828, 20600004, 20705611, 23838170]
NFKB2+RELA complex induces transcription of ABCG2 [ExTRI, TRRUST; PMID 10342828, 20600004, 20705611, 23838170]
NFKB2+RELB complex induces transcription of ABCG2 [ExTRI, TRRUST; PMID 10342828, 20600004, 20705611, 23838170]
PGR (Progesterone receptor) represses transcription of ABCG2 [ExTRI, NTNU.Curated, TRRUST, DoRothEA confidence D; PMID 18042733, 18991020, 22348324, 23988382]
REL complex induces transcription of ABCG2 [ExTRI, TRRUST; PMID 10342828, 20600004, 20705611, 23838170]
RELA complex induces transcription of ABCG2 [ExTRI, TRRUST; PMID 10342828, 20600004, 20705611, 23838170]
RELA+RELB complex induces transcription of ABCG2 [ExTRI, TRRUST; PMID 10342828, 20600004, 20705611, 23838170]
RELB complex induces transcription of ABCG2 [ExTRI, TRRUST; PMID 10342828, 20600004, 20705611, 23838170]
REL+RELA complex induces transcription of ABCG2 [ExTRI, TRRUST; PMID 10342828, 20600004, 20705611, 23838170]
REL+RELB complex induces transcription of ABCG2 [ExTRI, TRRUST; PMID 10342828, 20600004, 20705611, 23838170]
PPARG (Peroxisome proliferator-activated receptor gamma) induces transcription of ABCG2 [ARACNe-GTEx, ExTRI, GEREDB, NTNU.Curated, SIGNOR, TRRUST, DoRothEA confidence A; PMID 16785230, 18086804, 18288266]
NFKB1 (Nuclear factor NF-kappa-B p105 subunit) induces transcription of ABCG2 [ExTRI, TRRUST, DoRothEA confidence D; PMID 10342828, 23838170]
PPARA (Peroxisome proliferator-activated receptor alpha) induces transcription of ABCG2 [ExTRI, NTNU.Curated; PMID 16785230, 22266374]
SP1 (Transcription factor Sp1) induces transcription of ABCG2 [ExTRI, NTNU.Curated, TRRUST, DoRothEA confidence D; PMID 21465479, 23996530]
TP53 (Cellular tumor antigen p53) represses transcription of ABCG2 [ExTRI, NTNU.Curated; PMID 20600004, 23838170]
AR (Androgen receptor) regulates transcription of ABCG2 [HTRIdb; PMID 20610535]
ARNT (Aryl hydrocarbon receptor nuclear translocator) regulates transcription of ABCG2 [PAZAR; PMID 15044468]
E2F1 (Transcription factor E2F1) induces transcription of ABCG2 [ExTRI, NTNU.Curated, PAZAR, DoRothEA confidence D; PMID 24276245]
ESR2 (Estrogen receptor beta) induces transcription of ABCG2 [ExTRI, NTNU.Curated, ReMap, DoRothEA confidence D; PMID 24103091]
GLI1 (Transcription activator GLI1) induces transcription of ABCG2 [ExTRI, NTNU.Curated; PMID 23423781]
KLF5 (Krueppel-like factor 5) represses transcription of ABCG2 [ExTRI, NTNU.Curated; PMID 20639455]
MSX2 (Homeobox protein MSX-2) induces transcription of ABCG2 [ExTRI, NTNU.Curated, TRRUST, DoRothEA confidence D; PMID 21465479]
RARA (Retinoic acid receptor alpha) induces transcription of ABCG2 [ExTRI, NTNU.Curated; PMID 23262099]
RELA (Transcription factor p65) induces transcription of ABCG2 [TRRUST, DoRothEA confidence D; PMID 10342828]
SALL4 (Sal-like protein 4) induces transcription of ABCG2 [ExTRI, NTNU.Curated, SIGNOR; PMID 21526180]
SMAD2 (SMAD family member 2) represses transcription of ABCG2 [ExTRI, NTNU.Curated; PMID 21132002]
SMARCA4 (SWI/SNF-related matrix-associated actin-dependent regulator of chromatin subfamily A member 4) induces transcription of ABCG2 [SIGNOR, TRRUST; PMID 18234970]
SP3 (Transcription factor Sp3) induces transcription of ABCG2 [ExTRI, NTNU.Curated; PMID 23996530]
Transcription factors without a cited paper, each regulates transcription of ABCG2: HIF1A [PAZAR, TFe, DoRothEA confidence A]
hsa-miR-328-3p targets the mRNA of ABCG2 [miRTarBase, miRecords; PMID 19270061, 21219875, 22453125, 31701195]
hsa-miR-519c targets the mRNA of ABCG2 [miR2Disease, miRTarBase, miRecords; PMID 18573883, 19825807, 21219875]
hsa-miR-520h targets the mRNA of ABCG2 [miR2Disease, miRTarBase, miRecords; PMID 18189265, 19825807, 20628378]
hsa-miR-142-3p targets the mRNA of ABCG2 [miRTarBase; PMID 23619912]
hsa-miR-181a-5p targets the mRNA of ABCG2 [miRTarBase; PMID 23780685]
hsa-miR-328-5p targets the mRNA of ABCG2 [miRecords; PMID 19270061]
hsa-miR-487 targets the mRNA of ABCG2 [miRTarBase; PMID 23879965]
Small molecules without a cited paper, each acts on ABCG2: 148124, 176870, 216239, 30323, 3062316, 31703, 36314, 41867, 4212, 5284616, 5291, 60700, 60953, 644241, 6450551, 71496458, 9823820 [CancerDrugsDB]
Phosphorylation at Thr362 by PIM1 [PhosphoSite, REACH, RLIMS-P, SIGNOR, Sparser; PMID 18056989, 21118091, 22098950, 22248732, 23261525, 25810011, 27596051]
Binding partners, no direction known: ABCG2 [DIP, HINT, IntAct; PMID 17098188, 19506252, 20399185, 16870176, 28554189, 29610494, 30405239, 32385283, 33838147, 34282134, 36580587, 37597690, 37973972]

Intercellular roles and location: cell surface, extracellular, intracellular, plasma membrane, receptor, transmembrane, transporter